Pantothenate and CoA biosynthesis in Streptomyces coelicolor A3(2)
Subsystem of Sco-GEM, a genome-scale metabolic model of Streptomyces coelicolor A3(2). It holds 10 reactions and 3 genes.
The model file names no subsystems; reactions are grouped by the subsystem or pathway that their identifiers have in BiGG, VMH, KEGG or MetaCyc, so a group may be only a fragment of its pathway.

reaction | equation | compartment | EC | gene rule | PMID
ACPSact: acyl-carrier protein synthase (actinorhodin) | apoprotein [acyl carrier protein] (ACT) + CoA → acyl carrier protein (specific to actinorhodin PKS) + H+ + Adenosine 3',5'-bisphosphate | cytoplasm | 2.7.8.7 | acpS | -
ACPpdsact: acyl-carrier-protein phosphodiesterase (actinorhodin) | acyl carrier protein (specific to actinorhodin PKS) + H2O → apoprotein [acyl carrier protein] (ACT) + H+ + Pantetheine 4'-phosphate | cytoplasm | 3.1.4.14 | SCJ4.27 | -
ACPScda: acyl-carrier protein synthase (calcium-dependent antibiotics) | apoprotein [acyl carrier protein] (CDA) + CoA → acyl carrier protein (specific to CDA) + H+ + Adenosine 3',5'-bisphosphate | cytoplasm | 2.7.8.7 | SC5A7.23 | -
ACPpdscda: acyl-carrier-protein phosphodiesterase (calcium-dependent antibiotics) | acyl carrier protein (specific to CDA) + H2O → apoprotein [acyl carrier protein] (CDA) + H+ + Pantetheine 4'-phosphate | cytoplasm | 3.1.4.14 | SCJ4.27 | -
ACPSredL: acyl-carrier protein synthase (redL) | apoprotein [acyl carrier protein] (RED - redL) + CoA → acyl carrier protein (specific to RED(redL)) + H+ + Adenosine 3',5'-bisphosphate | cytoplasm | 2.7.8.7 | acpS | -
ACPpdsredL: acyl-carrier-protein phosphodiesterase (redL) | acyl carrier protein (specific to RED(redL)) + H2O → apoprotein [acyl carrier protein] (RED - redL) + H+ + Pantetheine 4'-phosphate | cytoplasm | 3.1.4.14 | SCJ4.27 | -
ACPSredN: acyl-carrier protein synthase (redN) | apoprotein [acyl carrier protein] (RED - redN) + CoA → acyl carrier protein (specific to RED(redN)) + H+ + Adenosine 3',5'-bisphosphate | cytoplasm | 2.7.8.7 | acpS | -
ACPpdsredN: acyl-carrier-protein phosphodiesterase (redN) | acyl carrier protein (specific to RED(redN)) + H2O → apoprotein [acyl carrier protein] (RED - redN) + H+ + Pantetheine 4'-phosphate | cytoplasm | 3.1.4.14 | SCJ4.27 | -
ACPSredQ: acyl-carrier protein synthase (redQ) | apoprotein [acyl carrier protein] (RED - redQ) + CoA → acyl carrier protein (specific to RED(redQ)) + H+ + Adenosine 3',5'-bisphosphate | cytoplasm | 2.7.8.7 | acpS | -
ACPpdsredQ: acyl-carrier-protein phosphodiesterase (redQ) | acyl carrier protein (specific to RED(redQ)) + H2O → apoprotein [acyl carrier protein] (RED - redQ) + H+ + Pantetheine 4'-phosphate | cytoplasm | 3.1.4.14 | SCJ4.27 | -